MNXR122978: RXN-9757.c

Reaction: (3-aminopropyl)dimethylsulfanium + O2 + H2O = NH4(+) + H2O2 + 3-dimethylsulfoniopropionaldehyde
Mass and charge balanced.
Compounds:
- (3-aminopropyl)dimethylsulfanium (MNXM11412; metacycM:CPD-10471), C5H15NS, charge 2, SMILES C[S+](C)CCC[NH3+]
- O2 (MNXM735438; chebi:15379), O2, charge 0, SMILES O=O
- H2O (WATER; mnx:WATER), H2O, charge 0, SMILES [H]O[H]
- NH4(+) (MNXM729302; chebi:28938), H4N, charge 1, SMILES [H][N+]([H])([H])[H]
- H2O2 (MNXM732620; chebi:16240), H2O2, charge 0, SMILES [H]OO[H]
- 3-dimethylsulfoniopropionaldehyde (MNXM8110; chebi:74027), C5H11OS, charge 1, SMILES C[S+](C)CCC=O
EC numbers: 1.4.3.M4

The same reaction in each source database:
- MetaCyc RXN-9757: (3-aminopropyl)dimethylsulfanium + dioxygen + H2O => dimethyl(3-oxopropyl)sulfanium + ammonium + hydrogen peroxide
- ModelSEED rxn25818 (RXN-9757.c): H2O + O2 + DMSP-amine = NH3 + H2O2 + 3-dimethylsulfoniopropionaldehyde
- ModelSEED rxn46820: H2O + O2 + DMSP-amine = H2O2 + NH4+ + 3-dimethylsulfoniopropionaldehyde
